# 5'-Benzoylphosphoadenosine
KEGG compound C06433

Properties:
* Formula: C17H18N5O8P
* Exact mass: 451.0893
* Mol weight: 451.33

Reactions:
* 5'-Benzoylphosphoadenosine + H2O <=> AMP + Benzoate (R01423, EC 3.6.1.20)

Pathways:
* Purine metabolism (map00230)

Cross-references:
* PubChem: 8667
* ChEBI: 156046 1955
* PDB-CCD: OOB[PDBj]
* NIKKAJI: J396.565A
